# Fumarylacetoacetate hydrolase domain-containing protein 2B (gene FAHD2B, UniProt Q6P2I3, HMDBP07676, locus 2q11.2)

Organism: Homo sapiens
EC: 5.3.2.2
General function: Involved in catalytic activity
Specific function: May have hydrolase activity
Domains: FAA_hydrolase (PF01557)

## Associated metabolites
Calcium; Magnesium

## Gene Ontology
Function: catalytic activity
Process: metabolic process

## References
PMID 15815621, PMID 15489334, PMID 19608861, PMID 17974005